Organism: Clostridium tetani (strain Massachusetts / E88)

Member: Butyrate kinase, gene buk (CTC_02545), UniProt Q890U0, EC 2.7.2.7
  butanoate + ATP = butanoyl phosphate + ADP [RHEA:13585]
  Location: Cytoplasm

Pathway: butanoate metabolism (lipid metabolism) in Clostridium tetani (strain Massachusetts / E88).
